MNXR163343: Steroyl Coenzyme A, Hydrogen-Donor:Oxygen Oxidoreductase Polyunsaturated Fatty Acid Biosynthesis

Reaction: 2 Ferricytochrome B5 (MNXM1092071) + (9Z)-hexadecenoyl-CoA (MNXM1364251) + 2 H2O (WATER) = 2 Ferrocytochrome B5 (MNXM1092072) + hexadecanoyl-CoA (MNXM1106160) + O2 (MNXM735438)
Not balanced or not checked.
Compounds:
- Ferricytochrome B5 (MNXM1092071; biggM:HC00617)
- (9Z)-hexadecenoyl-CoA (MNXM1364251; chebi:61540), C37H60N7O17P3S, charge -4, SMILES CCCCCC/C=C\CCCCCCCC(=O)SCCNC(=O)CCNC(=O)[C@H](O)C(C)(C)COP(=O)([O-])OP(=O)([O-])OC[C@H]1O[C@@H](N2C=NC3=C2N=CN=C3N)[C@H](O)[C@@H]1OP(=O)([O-])[O-]
- H2O (WATER; mnx:WATER), H2O, charge 0, SMILES [H]O[H]
- Ferrocytochrome B5 (MNXM1092072; biggM:HC00619)
- hexadecanoyl-CoA (MNXM1106160; chebi:57379), C37H62N7O17P3S, charge -4, SMILES CCCCCCCCCCCCCCCC(=O)SCCNC(=O)CCNC(=O)[C@H](O)C(C)(C)COP(=O)([O-])OP(=O)([O-])OC[C@H]1O[C@@H](N2C=NC3=C2N=CN=C3N)[C@H](O)[C@@H]1OP(=O)([O-])[O-]
- O2 (MNXM735438; chebi:15379), O2, charge 0, SMILES O=O

The same reaction in each source database:
- BiGG r0510 (Steroyl Coenzyme A, Hydrogen-Donor:Oxygen Oxidoreductase Polyunsaturated Fatty Acid Biosynthesis): 2 H2O H2O + Hexadecenoyl-CoA (n-C16:1CoA) + 2 Ferricytochrome B5 = 2 H+ + O2 O2 + Palmitoyl-CoA (n-C16:0CoA) + 2 Ferrocytochrome B5
